PSMD5 (proteasome (prosome, macropain) 26S subunit, non-ATPase, 5)
Signalling relations curated in SPIKE. Organism: Homo sapiens.

Member of: 26S proteosome (complex)
Interacts with: PSMD2 (IP) [PMID 16189514]; GTPBP3 (Y2H) [PMID 16189514]; PSMC2 (IP) [PMID 16189514]; PSMC1 (IP) [PMID 16189514]